Organism: Bos taurus
Type: enzyme
EC: 2.1.2.10
General function: Amino acid transport and metabolism
Specific function: The glycine cleavage system catalyzes the degradation of glycine.

## Associated metabolites
Lipoic acid; Tetrahydrofolic acid

## Pathways
Ammonia Recycling (SMP0087177); Glycine and Serine Metabolism (SMP0087245)

Protein: Aminomethyltransferase, mitochondrial (gene AMT, UniProt P25285, BMDBP00787)